RPS6KB2: innate immunity interactions
Curated in InnateDB. Organism: Homo sapiens.

IKBKG interacts with RPS6KB2 (physical association). protein array, PMID 20098747
Phosphorylation of RPS6KB2 by SRPK1 (phosphorylation reaction; SRPK1 as enzyme, RPS6KB2 as enzyme target). protein kinase assay, PMID 23602568